MNXR207039: reaction in the MetaNetX namespace

Reaction: PMF [side 1] + Tryptophanyl-Threonyl-Tyrosine [side 1] = PMF [side 2] + Tryptophanyl-Threonyl-Tyrosine [side 2]
Mass and charge balanced. Transport between compartments.
Compounds:
- PMF (MNXM01; mnx:PMF), H, charge 1, SMILES [H+]
- Tryptophanyl-Threonyl-Tyrosine (MNXM1560789; vmhM:trpthrtyr), C24H28N4O6, charge 0, SMILES CC(O)C(N=C(O)C(N)CC1=CNC2=CC=CC=C12)C(O)=NC(CC1=CC=C(O)C=C1)C(=O)O

The same reaction in each source database:
- VMH TRPTHRTYRt: h [extracellular] + Tryptophanyl-Threonyl-Tyrosine [extracellular] => h [cytosol] + Tryptophanyl-Threonyl-Tyrosine [cytosol]
